Organism: Homo sapiens
Source: CollecTRI
Content: signed transcription factor to target gene interactions collected from curated and text-mined resources

Activated targets (2):
- BCL2 (BCL2 apoptosis regulator): ExTRI, NTNU curated; PMID 10369681
- LNPEP (leucyl and cystinyl aminopeptidase): SIGNOR; PMID 15894523

Repressed targets (2):
- IGLL1 (immunoglobulin lambda like polypeptide 1): ExTRI, NTNU curated; PMID 11387214
- MYC (MYC proto-oncogene, bHLH transcription factor): ExTRI, NTNU curated; PMID 20566697

Targets with no sign in the literature, counted as activated by default (2):
- IL2 (interleukin 2): CytReg, ExTRI, NTNU curated; PMID 20676092, 22751139
- AICDA (activation induced cytidine deaminase): GEREDB; PMID 17523942

Transcription factor: IKZF3 (IKAROS family zinc finger 3)
